SynGO synapse annotation of Phf24
GO-CAM causal activity model. Organism: Mus musculus.
Rationale: Figure 5b: immunogold EM of mouse DRG neurons showed GINIP (Gαi-interacting protein, gene PHF24) localized at the membranes of synaptic vesicles.. Experimental description: mice were used for all experiments. "Sixteen TAFA4Venus heterozygous (±) knock in mice", "Twelve 3-week-old GINIP mice", Six CD1 mice (n = 3 for LM; n = 3 for EM), as control animals to verify peptidergic and non-peptidergic marker expression in genetically unmodified animals.
Gene products: Phf24

Annotated activities:
1. activity of Phf24 [PMID 32306148]
   occurs in: synaptic vesicle membrane (part of glutamatergic synapse (part of dorsal root ganglion)) [PMID 32306148]